# Heptanal
KEGG compound C14390
Also called: n-Heptaldehyde

Properties
* Formula: C7H14O
* Exact mass: 114.1045
* Mol weight: 114.19

Classification
* Lipids > FA  Fatty acyls > FA06 Fatty aldehydes

Cross-references
* CAS: 111-71-7
* PubChem: 17395390
* ChEBI: 34787
* KNApSAcK: C00034880
* J-GLOBAL: J5.520D
